# ribosomal protein S12 methylthiotransferase accessory factor
KEGG ortholog K09136
Symbol: ycaO

## Functional classification
- KEGG Orthology (KO) > Brite Hierarchies > Protein families: genetic information processing > Ribosome biogenesis
- Ribosome biogenesis > Prokaryotic type > ribosomal protein modification factors

## Genes in model organisms
- Escherichia coli K-12 MG1655: ycaO
- Pseudomonas aeruginosa PAO1: PA1926

## Cross-references
- COG: COG1944

## References
- Strader MB et al. A proteomic and transcriptomic approach reveals new insight into beta-methylthiolation of Escherichia coli ribosomal protein S12. Mol Cell Proteomics 10:M110.005199 (2011) doi:10.1074/mcp.M110.005199
